Red Clover Aryl Hydrocarbon Receptor (AhR) and Estrogen Receptor (ER) Agonists Enhance Genotoxic Estrogen Metabolism
Red Clover Aryl Hydrocarbon Receptor (AhR) and Estrogen Receptor (ER) Agonists Enhance Genotoxic Estrogen Metabolism. Tareisha L. Dunlap, et al. Chem Res Toxicol. 2017 Nov 20;30(11):2084-2092. PMC5698877, S1

AhR agonists induce AhR binding to xenobiotic response elements (XREs) in target genes, CYP1A1 and CYP1B1. Modulation of CYP1A1 and/or CYP1B1 expression in turn alters levels of P450 1A1 and P450 1B1 enzymes that metabolize estrogens (E1) to non-toxic (2-OHE1) and genotoxic metabolites (4-OHE1). Oxidation of 4-OHE1 generates genotoxic estrogen quinones (4-OHE1-Q). Alternatively, catechol-O-methyltransferase (COMT) converts 2-OHE1 and 4-OHE1 to 2-MeOE1 and 4-MeOE1, which have been used as non-toxic and genotoxic biomarkers, respectively, in this study., As indicated with red and green arrows, AhR agonists preferentially increase the genotoxic pathway and ER agonists repress AhR activation and downregulate CYP1A1 expression.
